# TRIM29 (tripartite motif containing 29)

Organism: Homo sapiens
Source: PhosphoSitePlus regulatory sites

Modified sites with a known effect (3):
- K116 acetylation: LQLGAAKkPPVTFAE | function: molecular association, regulation | process: cell cycle regulation; carcinogenesis, induced; apoptosis, inhibited; transcription, inhibited | protein binding: p53 (induced) | note: interaction of TRIM29 with p53 inhibits p53 binding to p21 promoter | PMID 20368352
- S550 phosphorylation: GYPSLMRsQSPKAQP | function: molecular association, regulation | process: DNA repair, induced; apoptosis, inhibited; transcription, inhibited | protein binding: RNF8 (induced); DVL2 (disrupted) | PMID 24469230; 26381412
- S552 phosphorylation: PSLMRSQsPKAQPQT | process: apoptosis, inhibited | note: radioresistance | PMID 24469230

Protein type: Transcription factor; UBIQUITIN LIGASE; Ubiquitin ligase
UniProt: Q14134
